vps4b (ZFIN:ZDB-GENE-040426-1235)
GO-CAM causal activity model. Organism: Danio rerio.

Annotated activities:
- vps4b acts causally upstream of or within odontogenesis [PMID 27247351]